EC 2.6.1.32: valine--3-methyl-2-oxovalerate transaminase

Reaction catalysed:
- (S)-3-methyl-2-oxopentanoate + L-valine = 3-methyl-2-oxobutanoate + L-isoleucine
Other names: valine--3-methyl-2-oxovalerate aminotransferase; valine--isoleucine aminotransferase; valine--isoleucine transaminase
Class: Transferases (EC 2.-.-.-) > Transferring nitrogenous groups (EC 2.6.-.-) > Transaminases (EC 2.6.1.-)
Rhea reactions: (S)-3-methyl-2-oxopentanoate + L-valine = 3-methyl-2-oxobutanoate + L-isoleucine (RHEA:11468)
